3-Iodo-4-hydroxyphenylpyruvate
KEGG compound C03987

## Properties
  Formula: C9H7IO4
  Exact mass: 305.9389
  Mol weight: 306.05

## Cross-references
  PubChem: 6703
  ChEBI: 28039 52989
  J-GLOBAL: J367.694C
